Reaction: D-Galactose [side 1] + Na(+) [side 1] = D-Galactose [side 2] + Na(+) [side 2]
Mass and charge balanced. Transport between compartments.
Compounds:
- D-Galactose (MNXM1364488; biggM:gal), C6H12O6, charge 0, SMILES OC[C@H]1O[C@H](O)[C@H](O)[C@@H](O)[C@H]1O
- Na(+) (MNXM27; chebi:29101), Na, charge 1, SMILES [Na+]

The same reaction in each source database:
- BiGG: D-Galactose [cytosol] + Sodium [cytosol] = D-Galactose [extracellular] + Sodium [extracellular]

Names: Galactose transport via sodium symport

Source identifiers: BiGG GALt4
MetaNetX MNXR100028
